Pathway: L-cysteine biosynthesis
Organism: Helicobacter pylori (strain J99 / ATCC 700824) (Campylobacter pylori J99)

Class: Amino-acid biosynthesis

Sub-pathway: L-cysteine from L-serine
Step 1 of 2: Serine acetyltransferase, gene cysE (jhp_1133), UniProt Q9ZK14, EC 2.3.1.30
  L-serine + acetyl-CoA = O-acetyl-L-serine + CoA [RHEA:24560]
  Location: Cytoplasm
Step 2 of 2: Cysteine synthase, gene cysM (jhp_0099), UniProt Q9ZMW6, EC 2.5.1.47
  O-acetyl-L-serine + hydrogen sulfide = L-cysteine + acetate [RHEA:14829]
  Cofactors: pyridoxal 5'-phosphate
